Organism: Escherichia coli K-12 MG1655
EC: 1.7.5.1
Location: Cell membrane; Peripheral membrane protein
General function: Involved in oxidoreductase activity
Specific function: The nitrate reductase enzyme complex allows E.coli to use nitrate as an electron acceptor during anaerobic growth. The alpha chain is the actual site of nitrate reduction

## Pathways
Microbial metabolism in diverse environments (ec01120); Nitrogen metabolism (ec00910)

## Reactions
Nitrite + Acceptor + Water <=> Nitrate + Reduced acceptor
2 Ferricytochrome c + Nitrite + Water <=> Nitrate + 2 Ferrocytochrome c + 2 Hydrogen ion
Nitrate + cytochrome c nitrite reductase <=> Nitrite + cytochrome c nitrite reductase + Water
Selenate + 2 Hydrogen ion + 2 Electron => Selenite + Water
Nitrate + 2 Hydrogen ion + a menaquinol => Nitrite + Water + a menaquinone
2 Hydrogen ion + Menaquinol 8 + Nitrate => Water + Menaquinone 8 + Nitrite + 2 Hydrogen ion

## Metabolites
Ferricytochrome c; Ferrocytochrome c; Hydrogen ion; Menaquinol 8; Nitrate; Nitrite; Selenate; Selenite; Ubiquinol-8; Ubiquinone-8; Water

## Gene Ontology
Component: macromolecular complex; nitrate reductase complex; protein complex
Function: binding; catalytic activity; cation binding; electron carrier activity; ion binding; metal ion binding; molybdenum ion binding; nitrate reductase activity; oxidoreductase activity; oxidoreductase activity, acting on other nitrogenous compounds as donors; transition metal ion binding
Process: metabolic process; nitrate metabolic process; nitrogen compound metabolic process; oxidation reduction

## References
PMID 12910261, PMID 9632249, PMID 2674654, PMID 2233673, PMID 9278503, PMID 16540088, PMID 16738553, PMID 14725769, PMID 3308846, PMID 2995309, PMID 9585550, PMID 6094247, PMID 2668029, PMID 8905232, PMID 3053688, PMID 16286471, PMID 20236317

Protein: Respiratory nitrate reductase 1 alpha chain (narG, b1224, UniProt P09152); also called Nitrate reductase A subunit alpha, Quinol-nitrate oxidoreductase subunit alpha